A biochemical reaction

Equation
Baicalin + H2O <=> Baicalein + D-Glucuronate

Compounds
* H2O (C00001, H2O)
* D-Glucuronate (C00191, C6H10O7)
* Baicalein (C10023, C15H10O5)
* Baicalin (C10025, C21H18O11)

Substrate-product pairs
* Baicalein / Baicalin (RC00171)
* D-Glucuronate / Baicalin (RC00714)

Name of this reaction: 5,6,7-trihydroxyflavone-7-O-beta-D-glucupyranosiduronate glucuronosylhydrolase
KEGG reaction R09533

Enzymes
* baicalin-beta-D-glucuronidase (EC 3.2.1.167)

Cross-references
* RHEA: 28133 30478
